ethylmalonyl-CoA decarboxylase
Rhea reaction RHEA:32131

Enzyme classification: EC 4.1.1.94, ethylmalonyl-CoA decarboxylase
Equation: (2S)-ethylmalonyl-CoA + H(+) = butanoyl-CoA + CO2
Left side:
- (2S)-ethylmalonyl-CoA [(S)-ethylmalonyl-CoA(5−)]: CHEBI:60909; formula C26H37N7O19P3S, charge -5; SMILES CC[C@@H](C(=O)[O-])C(=O)SCCNC(=O)CCNC(=O)[C@H](O)C(C)(C)COP(=O)([O-])OP(=O)([O-])OC[C@H]1O[C@@H](n2cnc3c(N)ncnc32)[C@H](O)[C@@H]1OP(=O)([O-])[O-]
- H(+) [hydron]: CHEBI:15378; formula H, charge 1; SMILES [H+]
Right side:
- butanoyl-CoA [butyryl-CoA(4−)]: CHEBI:57371; formula C25H38N7O17P3S, charge -4; SMILES CCCC(=O)SCCNC(=O)CCNC(=O)[C@H](O)C(C)(C)COP(=O)([O-])OP(=O)([O-])OC[C@H]1O[C@@H](n2cnc3c(N)ncnc32)[C@H](O)[C@@H]1OP(=O)([O-])[O-]
- CO2 [carbon dioxide]: CHEBI:16526; formula CO2, charge 0; SMILES O=C=O
Reaction SMILES (left to right): CC[C@@H](C(=O)[O-])C(=O)SCCNC(=O)CCNC(=O)[C@H](O)C(C)(C)COP(=O)([O-])OP(=O)([O-])OC[C@H]1O[C@@H](N2C=NC3=C2N=CN=C3N)[C@H](O)[C@@H]1OP(=O)([O-])[O-].[H+]>>CCCC(=O)SCCNC(=O)CCNC(=O)[C@H](O)C(C)(C)COP(=O)([O-])OP(=O)([O-])OC[C@H]1O[C@@H](N2C=NC3=C2N=CN=C3N)[C@H](O)[C@@H]1OP(=O)([O-])[O-].O=C=O
Status: approved, chemically balanced.
Gene Ontology function: GO:0004492 methyl/ethyl malonyl-CoA decarboxylase activity
Cross-references: KEGG R09958; MetaCyc RXN-13029

Enzymes curated in Swiss-Prot (9 proteins, 9 organisms):
- Homo sapiens (Human): ECHDC1, Ethylmalonyl-CoA decarboxylase (Q9NTX5; physiological direction left-to-right; experimental; PMID:22016388)
- Mus musculus (Mouse): Echdc1, Ethylmalonyl-CoA decarboxylase (Q9D9V3; physiological direction left-to-right; experimental; PMID:22016388)
- Bos taurus (Bovine): ECHDC1, Ethylmalonyl-CoA decarboxylase (Q2HJD5; physiological direction left-to-right; by similarity)
- Danio rerio (Zebrafish) (Brachydanio rerio): echdc1, Ethylmalonyl-CoA decarboxylase (F1R6N4; physiological direction left-to-right; by similarity)
- Gallus gallus (Chicken): ECHDC1, Ethylmalonyl-CoA decarboxylase (F1NB38; physiological direction left-to-right; by similarity)
- Pongo abelii (Sumatran orangutan) (Pongo pygmaeus abelii): ECHDC1, Ethylmalonyl-CoA decarboxylase (Q5R4W0; physiological direction left-to-right; by similarity)
- Rattus norvegicus (Rat): Echdc1, Ethylmalonyl-CoA decarboxylase (Q6AYG5; physiological direction left-to-right; by similarity)
- Xenopus laevis (African clawed frog): echdc1, Ethylmalonyl-CoA decarboxylase (Q5HZQ8; physiological direction left-to-right; by similarity)
- Xenopus tropicalis (Western clawed frog) (Silurana tropicalis): echdc1, Ethylmalonyl-CoA decarboxylase (Q28C91; physiological direction left-to-right; by similarity)

Literature: PMID:23334546, PMID:22016388
